Synechococcus elongatus PCC 7942: enzymatic reactions outside pathways, EC 6.2

Source: SynelCyc

Reactions:
- a 3-methyl-branched 2,3,4-saturated fatty acid + coenzyme A + ATP => a 3-methyl-branched 2,3,4-saturated fatty acyl-CoA + AMP + diphosphate (EC 6.2.1.3; RXN66-469)
   enzyme: long-chain-fatty-acid CoA ligase, encoded by fadD (SYNPCC7942_0918)
- decanoate + ATP + coenzyme A => decanoyl-CoA + AMP + diphosphate (EC 6.2.1.3; RXN-13614)
   enzyme: long-chain-fatty-acid CoA ligase, encoded by fadD (SYNPCC7942_0918)
- oleate + coenzyme A + ATP => oleoyl-CoA + AMP + diphosphate (EC 6.2.1.3; RXN-9644)
   enzyme: long-chain-fatty-acid CoA ligase, encoded by fadD (SYNPCC7942_0918)
- a 2-methyl branched 2,3,4-saturated fatty acid + coenzyme A + ATP => a 2-methyl branched 2,3,4-saturated fatty acyl-CoA + diphosphate + AMP (EC 6.2.1.3; RXN66-483)
   enzyme: long-chain-fatty-acid CoA ligase, encoded by fadD (SYNPCC7942_0918)
- ATP + α-linolenate + coenzyme A => α-linolenoyl-CoA + diphosphate + AMP (EC 6.2.1.3; LINOLENOYL-RXN)
   enzyme: long-chain-fatty-acid CoA ligase, encoded by fadD (SYNPCC7942_0918)
- an odd numbered straight chain 2,3,4-saturated fatty acid + ATP + coenzyme A => an odd numbered straight chain 2,3,4-saturated fatty acyl CoA + AMP + diphosphate (EC 6.2.1.3; RXN66-477)
   enzyme: long-chain-fatty-acid CoA ligase, encoded by fadD (SYNPCC7942_0918)
- pristanate + coenzyme A + ATP => pristanoyl-CoA + diphosphate + AMP (EC 6.2.1.3; RXN66-484)
   enzyme: long-chain-fatty-acid CoA ligase, encoded by fadD (SYNPCC7942_0918)
- octanoate + ATP + coenzyme A => octanoyl-CoA + AMP + diphosphate (EC 6.2.1.3; R223-RXN)
   enzyme: long-chain-fatty-acid CoA ligase, encoded by fadD (SYNPCC7942_0918)
- (15Z)-tetracosenoate + coenzyme A + ATP => (Z)-15-tetracosenoyl-CoA + diphosphate + AMP (EC 6.2.1.3; RXN-13290)
   enzyme: long-chain-fatty-acid CoA ligase, encoded by fadD (SYNPCC7942_0918)
- linoleate + coenzyme A + ATP => linoleoyl-CoA + diphosphate + AMP (EC 6.2.1.3; RXN-9673)
   enzyme: long-chain-fatty-acid CoA ligase, encoded by fadD (SYNPCC7942_0918)
- a [glycerolipid]-(5Z,8Z,11Z,14Z,17Z)-icosapentaenoate + coenzyme A <=> icosapentaenoyl-CoA + a glycerolipid (EC 6.2.1.3; RXN-12978)
   enzyme: long-chain-fatty-acid CoA ligase, encoded by fadD (SYNPCC7942_0918)
- phytenate + ATP + coenzyme A => phytenoyl-CoA + AMP + diphosphate (EC 6.2.1.3; RXN66-480)
   enzyme: long-chain-fatty-acid CoA ligase, encoded by fadD (SYNPCC7942_0918)
